bisphenol A (part 12 of 39)
Homo sapiens, Comparative Toxicogenomics Database, MeSH C006780

- CYP2E1 protein results in increased hydroxylation of bisphenol A metabolite (PMID 23470418)
- CYP2E1 protein results in increased susceptibility to bisphenol A (PMID 27491884)
- [bisphenol A results in increased activity of NR1I2 protein] which results in increased expression of CYP3A11 mRNA (PMID 24755147)
- [NR1I2 gene results in increased susceptibility to bisphenol A] which results in increased expression of CYP3A11 mRNA (PMID 29425287)
- [bisphenol A binds to CYP3A4 promoter] which results in decreased expression of CYP3A4 mRNA (PMID 12851153, 12851153)
- bisphenol A promotes the reaction [[NCOA1 protein binds to NR1I2 protein] which results in increased expression of CYP3A4 mRNA] (PMID 11581012)
- bisphenol A promotes the reaction [NR1I2 protein results in increased expression of CYP3A4] (PMID 36893891)
- CYP3A4 protein results in increased glutathionylation of bisphenol A (PMID 23470418)
- CYP3A4 protein results in increased glutathionylation of bisphenol A metabolite (PMID 23470418)
- CYP3A4 protein results in increased hydroxylation of bisphenol A (PMID 23470418)
- CYP3A4 protein results in increased hydroxylation of bisphenol A metabolite (PMID 23470418)
- CYP3A4 protein results in increased metabolism of bisphenol A (PMID 21402134)
- [CYP3A4 protein results in increased metabolism of bisphenol A] which results in increased chemical synthesis of hydroquinone (PMID 21402134)
- CYP3A5 protein results in increased metabolism of bisphenol A (PMID 21402134)
- [CYP3A5 protein results in increased metabolism of bisphenol A] which results in increased chemical synthesis of hydroquinone (PMID 21402134)
- [INS protein co-treated with Dexamethasone co-treated with 1-Methyl-3-isobutylxanthine co-treated with Indomethacin co-treated with bisphenol A] results in increased expression of CYP4B1 mRNA (PMID 28628672)
- [INS protein co-treated with Dexamethasone co-treated with 1-Methyl-3-isobutylxanthine co-treated with Indomethacin co-treated with bisphenol A] results in increased expression of CYP7B1 mRNA (PMID 28628672)
- [bisphenol A co-treated with Fulvestrant] results in increased methylation of CYREN gene (PMID 31601247)
- [bisphenol A co-treated with Fulvestrant] results in increased methylation of CYSTM1 gene (PMID 31601247)
- [ginger extract results in increased abundance of Oils, Volatile] inhibits the reaction [bisphenol A results in decreased expression of CYTB protein] (PMID 33376534)
- [bisphenol A co-treated with Fulvestrant] results in decreased methylation of CYTIP gene (PMID 31601247)
- [INS protein co-treated with Dexamethasone co-treated with 1-Methyl-3-isobutylxanthine co-treated with Indomethacin co-treated with bisphenol A] results in decreased expression of D2HGDH mRNA (PMID 28628672)
- [bisphenol A co-treated with Fulvestrant] results in increased methylation of DAAM1 gene (PMID 31601247)
- [bisphenol A co-treated with Fulvestrant] results in decreased methylation of DAAM2 gene (PMID 31601247)
- [bisphenol A co-treated with Fulvestrant] results in increased methylation of DAB1 gene (PMID 31601247)
- [bisphenol A co-treated with Fulvestrant] results in increased methylation of DAB2 gene (PMID 31601247)
- [bisphenol A co-treated with Fulvestrant] affects the methylation of DACH1 gene (PMID 31601247)
- [bisphenol A co-treated with Fulvestrant] results in decreased methylation of DAGLB gene (PMID 31601247)
- [bisphenol A co-treated with Fulvestrant] results in increased methylation of DALRD3 gene (PMID 31601247)
- [bisphenol A co-treated with Fulvestrant] results in increased methylation of DAPK1 gene (PMID 31601247)
- [bisphenol A co-treated with Fulvestrant] results in increased methylation of DAPP1 gene (PMID 31601247)
- [ginger extract results in increased abundance of Oils, Volatile] inhibits the reaction [bisphenol A results in increased expression of DARS2 protein] (PMID 33376534)
- [bisphenol A co-treated with Fulvestrant] affects the methylation of DAXX gene (PMID 31601247)
- [bisphenol A co-treated with Fulvestrant] results in increased methylation of DAZAP1 gene (PMID 31601247)
- [INS protein co-treated with Dexamethasone co-treated with 1-Methyl-3-isobutylxanthine co-treated with Indomethacin co-treated with bisphenol A] results in decreased expression of DBF4B mRNA (PMID 28628672)
- [bisphenol A co-treated with Fulvestrant] results in increased methylation of DCAF4L2 gene (PMID 31601247)
- [bisphenol A co-treated with Fulvestrant] results in decreased methylation of DCAF5 gene (PMID 31601247)
- [bisphenol A co-treated with Fulvestrant] results in increased methylation of DCAF7 gene (PMID 31601247)
- [bisphenol A co-treated with Fulvestrant] results in decreased methylation of DCBLD2 gene (PMID 31601247)
- [bisphenol A co-treated with Fulvestrant] results in increased methylation of DCC gene (PMID 31601247)
- [bisphenol A co-treated with Fulvestrant] results in increased methylation of DCHS1 gene (PMID 31601247)
- [bisphenol A co-treated with Fulvestrant] results in increased methylation of DCHS2 gene (PMID 31601247)
- [INS protein co-treated with Dexamethasone co-treated with 1-Methyl-3-isobutylxanthine co-treated with Indomethacin co-treated with bisphenol A] results in increased expression of DCN mRNA (PMID 28628672)
- [bisphenol A co-treated with Fulvestrant] results in decreased methylation of DCT gene (PMID 31601247)
- [INS protein co-treated with Dexamethasone co-treated with 1-Methyl-3-isobutylxanthine co-treated with Indomethacin co-treated with bisphenol A] results in increased expression of DCUN1D3 mRNA (PMID 28628672)
- [bisphenol A co-treated with Fulvestrant] results in decreased methylation of DDAH2 gene (PMID 31601247)
- [bisphenol A co-treated with Fulvestrant] results in increased methylation of DDB1 gene (PMID 31601247)
- [bisphenol A co-treated with Fulvestrant] results in increased methylation of DDC gene (PMID 31601247)
- Acetylcysteine inhibits the reaction [bisphenol A results in increased expression of DDIT3 protein] (PMID 35622622)
- sulforaphane inhibits the reaction [bisphenol A results in increased expression of DDIT3 protein] (PMID 36670177)
- [bisphenol A co-treated with Fulvestrant] results in increased methylation of DDOST gene (PMID 31601247)
- [INS protein co-treated with Dexamethasone co-treated with 1-Methyl-3-isobutylxanthine co-treated with Indomethacin co-treated with bisphenol A] results in decreased expression of DDX11 mRNA (PMID 28628672)
- [INS protein co-treated with Dexamethasone co-treated with 1-Methyl-3-isobutylxanthine co-treated with Indomethacin co-treated with bisphenol A] results in decreased expression of DDX17 mRNA (PMID 28628672)
- [bisphenol A co-treated with Fulvestrant] results in increased methylation of DDX19A gene (PMID 31601247)
- [bisphenol A co-treated with Fulvestrant] results in increased methylation of DDX20 gene (PMID 31601247)
- [INS protein co-treated with Dexamethasone co-treated with 1-Methyl-3-isobutylxanthine co-treated with Indomethacin co-treated with bisphenol A] results in decreased expression of DDX39A mRNA (PMID 28628672)
- [bisphenol A co-treated with Fulvestrant] results in decreased methylation of DDX3X gene (PMID 31601247)
- [bisphenol A co-treated with Fulvestrant] results in increased methylation of DDX41 gene (PMID 31601247)
- [ginger extract results in increased abundance of Oils, Volatile] inhibits the reaction [bisphenol A results in decreased expression of DDX49 protein] (PMID 33376534)
- [INS protein co-treated with Dexamethasone co-treated with 1-Methyl-3-isobutylxanthine co-treated with Indomethacin co-treated with bisphenol A] results in decreased expression of DDX5 mRNA (PMID 28628672)
- [[ginger extract results in increased abundance of Oils, Volatile] which co-treated with bisphenol A] affects the expression of DDX52 protein (PMID 33376534)
- [bisphenol A co-treated with Fulvestrant] results in increased methylation of DEAF1 gene (PMID 31601247)
- [INS protein co-treated with Dexamethasone co-treated with 1-Methyl-3-isobutylxanthine co-treated with Indomethacin co-treated with bisphenol A] results in increased expression of DECR1 mRNA (PMID 28628672)
- [bisphenol A co-treated with Fulvestrant] results in increased methylation of DEDD2 gene (PMID 31601247)
- [bisphenol A co-treated with Fulvestrant] results in decreased methylation of DEF6 gene (PMID 31601247)
- [bisphenol A co-treated with Fulvestrant] results in decreased methylation of DEF8 gene (PMID 31601247)
- [INS protein co-treated with Dexamethasone co-treated with 1-Methyl-3-isobutylxanthine co-treated with Indomethacin co-treated with bisphenol A] results in decreased expression of DEF8 mRNA (PMID 28628672)
- [INS protein co-treated with Dexamethasone co-treated with 1-Methyl-3-isobutylxanthine co-treated with Indomethacin co-treated with bisphenol A] results in increased expression of DENND10 mRNA (PMID 28628672)
- [bisphenol A co-treated with Fulvestrant] results in decreased methylation of DENND1A gene (PMID 31601247)
- [bisphenol A co-treated with Fulvestrant] results in increased methylation of DENND1B gene (PMID 31601247)
- [INS protein co-treated with Dexamethasone co-treated with 1-Methyl-3-isobutylxanthine co-treated with Indomethacin co-treated with bisphenol A] results in increased expression of DENND1B mRNA (PMID 28628672)
- [INS protein co-treated with Dexamethasone co-treated with 1-Methyl-3-isobutylxanthine co-treated with Indomethacin co-treated with bisphenol A] results in increased expression of DENND2A mRNA (PMID 28628672)
- [bisphenol A co-treated with Fulvestrant] results in decreased methylation of DENND2B gene (PMID 31601247)
- [INS protein co-treated with Dexamethasone co-treated with 1-Methyl-3-isobutylxanthine co-treated with Indomethacin co-treated with bisphenol A] results in decreased expression of DENND3 mRNA (PMID 28628672)
- [bisphenol A co-treated with Fulvestrant] results in decreased methylation of DENND4A gene (PMID 31601247)
- bisphenol A results in decreased expression of and results in increased methylation of DENND4A mRNA (PMID 38354435)
- [INS protein co-treated with Dexamethasone co-treated with 1-Methyl-3-isobutylxanthine co-treated with Indomethacin co-treated with bisphenol A] results in decreased expression of DENND4C mRNA (PMID 28628672)
- [bisphenol A co-treated with Fulvestrant] results in increased methylation of DENND5B gene (PMID 31601247)
- [INS protein co-treated with Dexamethasone co-treated with 1-Methyl-3-isobutylxanthine co-treated with Indomethacin co-treated with bisphenol A] results in decreased expression of DEPDC1 mRNA (PMID 28628672)
- [bisphenol A co-treated with Fulvestrant] results in increased methylation of DEPDC5 gene (PMID 31601247)
- [bisphenol A co-treated with Fulvestrant] results in increased methylation of DEPDC7 gene (PMID 31601247)
- [INS protein co-treated with Dexamethasone co-treated with 1-Methyl-3-isobutylxanthine co-treated with Indomethacin co-treated with bisphenol A] results in increased expression of DEPP1 mRNA (PMID 28628672)
- [bisphenol A co-treated with Fulvestrant] results in increased methylation of DEPTOR gene (PMID 31601247)
- [INS protein co-treated with Dexamethasone co-treated with 1-Methyl-3-isobutylxanthine co-treated with Indomethacin co-treated with bisphenol A] results in increased expression of DEPTOR mRNA (PMID 28628672)
- [bisphenol A co-treated with Fulvestrant] results in increased methylation of DERA gene (PMID 31601247)
- [INS protein co-treated with Dexamethasone co-treated with 1-Methyl-3-isobutylxanthine co-treated with Indomethacin co-treated with bisphenol A] results in increased expression of DERL2 mRNA (PMID 28628672)
- 4-phenylbutyric acid inhibits the reaction [bisphenol A results in increased expression of DGAT1 mRNA] (PMID 36670177)
- sulforaphane inhibits the reaction [bisphenol A results in increased expression of DGAT1 mRNA] (PMID 36670177)
- [INS protein co-treated with Dexamethasone co-treated with 1-Methyl-3-isobutylxanthine co-treated with Indomethacin co-treated with bisphenol A] results in decreased expression of DGAT2 mRNA (PMID 28628672)
- [INS protein co-treated with Dexamethasone co-treated with 1-Methyl-3-isobutylxanthine co-treated with Indomethacin co-treated with bisphenol A] results in increased expression of DGCR2 mRNA (PMID 28628672)
- [INS protein co-treated with Dexamethasone co-treated with 1-Methyl-3-isobutylxanthine co-treated with Indomethacin co-treated with bisphenol A] results in increased expression of DGCR6L mRNA (PMID 28628672)
- [bisphenol A co-treated with Fulvestrant] results in increased methylation of DGKZ gene (PMID 31601247)
- [bisphenol A co-treated with Fulvestrant] results in decreased methylation of DHFR gene (PMID 31601247)
- [bisphenol A co-treated with Fulvestrant] results in decreased methylation of DHRS3 gene (PMID 31601247)
- [INS protein co-treated with Dexamethasone co-treated with 1-Methyl-3-isobutylxanthine co-treated with Indomethacin co-treated with bisphenol A] results in increased expression of DHRS3 mRNA (PMID 28628672)
- [ginger extract results in increased abundance of Oils, Volatile] inhibits the reaction [bisphenol A results in decreased expression of DHX16 protein] (PMID 33376534)
- [bisphenol A co-treated with Fulvestrant] results in decreased methylation of DHX29 gene (PMID 31601247)
- bisphenol A inhibits the reaction [ESR1 protein binds to DHX30 protein] (PMID 29389661)
- [bisphenol A co-treated with Fulvestrant] results in increased methylation of DHX32 gene (PMID 31601247)
- [bisphenol A co-treated with Fulvestrant] results in decreased methylation of DHX33 gene (PMID 31601247)
- [[ginger extract results in increased abundance of Oils, Volatile] which co-treated with bisphenol A] affects the expression of DHX37 protein (PMID 33376534)
- [[ginger extract results in increased abundance of Oils, Volatile] which co-treated with bisphenol A] affects the expression of DIABLO protein (PMID 33376534)
- [bisphenol A co-treated with Fulvestrant] results in decreased methylation of DIAPH1 gene (PMID 31601247)
- [INS protein co-treated with Dexamethasone co-treated with 1-Methyl-3-isobutylxanthine co-treated with Indomethacin co-treated with bisphenol A] results in increased expression of DIO2 mRNA (PMID 28628672)
- [bisphenol A co-treated with Fulvestrant] results in decreased methylation of DIP2B gene (PMID 31601247)
- [bisphenol A co-treated with Fulvestrant] affects the methylation of DIP2C gene (PMID 31601247)
- [bisphenol A co-treated with Fulvestrant] results in increased methylation of DIPK2B gene (PMID 31601247)
- [INS protein co-treated with Dexamethasone co-treated with 1-Methyl-3-isobutylxanthine co-treated with Indomethacin co-treated with bisphenol A] results in decreased expression of DIRAS1 mRNA (PMID 28628672)
- [bisphenol A co-treated with Fulvestrant] results in decreased methylation of DIRAS2 gene (PMID 31601247)
- [bisphenol A co-treated with Fulvestrant] results in increased methylation of DIRC3 gene (PMID 31601247)
- [bisphenol A co-treated with Fulvestrant] results in increased methylation of DISC1 gene (PMID 31601247)
- [bisphenol A co-treated with Fulvestrant] results in increased methylation of DISP3 gene (PMID 31601247)
- [bisphenol A co-treated with Fulvestrant] results in decreased methylation of DIXDC1 gene (PMID 31601247)
- [INS protein co-treated with Dexamethasone co-treated with 1-Methyl-3-isobutylxanthine co-treated with Indomethacin co-treated with bisphenol A] affects the expression of DLC1 mRNA (PMID 28628672)
- [bisphenol A co-treated with Fulvestrant] results in increased methylation of DLD gene (PMID 31601247)
- [bisphenol A co-treated with Fulvestrant] results in decreased methylation of DLEU1 gene (PMID 31601247)
- [bisphenol A co-treated with Fulvestrant] results in increased methylation of DLG2 gene (PMID 31601247)
- [INS protein co-treated with Dexamethasone co-treated with 1-Methyl-3-isobutylxanthine co-treated with Indomethacin co-treated with bisphenol A] results in decreased expression of DLG4 mRNA (PMID 28628672)
- [bisphenol A co-treated with Fulvestrant] results in increased methylation of DLGAP1 gene (PMID 31601247)
- [bisphenol A co-treated with Fulvestrant] results in decreased methylation of DLGAP2 gene (PMID 31601247)
- [bisphenol A co-treated with Fulvestrant] results in decreased methylation of DLX6-AS1 gene (PMID 31601247)
- [INS protein co-treated with Dexamethasone co-treated with 1-Methyl-3-isobutylxanthine co-treated with Indomethacin co-treated with bisphenol A] results in increased expression of DMAP1 mRNA (PMID 28628672)
- [[ginger extract results in increased abundance of Oils, Volatile] which co-treated with bisphenol A] affects the expression of DMBT1 protein (PMID 33376534)
- [bisphenol A co-treated with Fulvestrant] affects the methylation of DMD gene (PMID 31601247)
- [bisphenol A co-treated with Fulvestrant] results in increased methylation of DMKN gene (PMID 31601247)
- [bisphenol A co-treated with Fulvestrant] results in decreased methylation of DMRTC2 gene (PMID 31601247)
- [INS protein co-treated with Dexamethasone co-treated with 1-Methyl-3-isobutylxanthine co-treated with Indomethacin co-treated with bisphenol A] results in decreased expression of DMTF1 mRNA (PMID 28628672)
- [INS protein co-treated with Dexamethasone co-treated with 1-Methyl-3-isobutylxanthine co-treated with Indomethacin co-treated with bisphenol A] results in increased expression of DNAAF11 mRNA (PMID 28628672)
- [INS protein co-treated with Dexamethasone co-treated with 1-Methyl-3-isobutylxanthine co-treated with Indomethacin co-treated with bisphenol A] results in increased expression of DNAAF19 mRNA (PMID 28628672)
- [INS protein co-treated with Dexamethasone co-treated with 1-Methyl-3-isobutylxanthine co-treated with Indomethacin co-treated with bisphenol A] results in decreased expression of DNAH1 mRNA (PMID 28628672)
- [bisphenol A co-treated with Fulvestrant] results in increased methylation of DNAH10 gene (PMID 31601247)
- [ginger extract results in increased abundance of Oils, Volatile] inhibits the reaction [bisphenol A results in decreased expression of DNAH10 protein] (PMID 33376534)
- [ginger extract results in increased abundance of Oils, Volatile] inhibits the reaction [bisphenol A results in increased expression of DNAH17 protein] (PMID 33376534)
- [INS protein co-treated with Dexamethasone co-treated with 1-Methyl-3-isobutylxanthine co-treated with Indomethacin co-treated with bisphenol A] results in increased expression of DNAH2 mRNA (PMID 28628672)
- [bisphenol A co-treated with Fulvestrant] results in increased methylation of DNAI7 gene (PMID 31601247)
- [INS protein co-treated with Dexamethasone co-treated with 1-Methyl-3-isobutylxanthine co-treated with Indomethacin co-treated with bisphenol A] results in increased expression of DNAJA4 mRNA (PMID 28628672)
- [bisphenol A co-treated with Fulvestrant] results in decreased methylation of DNAJB14 gene (PMID 31601247)
- [bisphenol A co-treated with Fulvestrant] results in decreased methylation of DNAJB4 gene (PMID 31601247)
- [INS protein co-treated with Dexamethasone co-treated with 1-Methyl-3-isobutylxanthine co-treated with Indomethacin co-treated with bisphenol A] results in increased expression of DNAJB5 mRNA (PMID 28628672)
- [INS protein co-treated with Dexamethasone co-treated with 1-Methyl-3-isobutylxanthine co-treated with Indomethacin co-treated with bisphenol A] results in increased expression of DNAJB9 mRNA (PMID 28628672)
- [bisphenol A co-treated with Fulvestrant] results in decreased methylation of DNAJC16 gene (PMID 31601247)
- [INS protein co-treated with Dexamethasone co-treated with 1-Methyl-3-isobutylxanthine co-treated with Indomethacin co-treated with bisphenol A] results in increased expression of DNAJC19 mRNA (PMID 28628672)
- [INS protein co-treated with Dexamethasone co-treated with 1-Methyl-3-isobutylxanthine co-treated with Indomethacin co-treated with bisphenol A] results in increased expression of DNAJC27 mRNA (PMID 28628672)
- [INS protein co-treated with Dexamethasone co-treated with 1-Methyl-3-isobutylxanthine co-treated with Indomethacin co-treated with bisphenol A] results in increased expression of DNAJC4 mRNA (PMID 28628672)
- [bisphenol A co-treated with Fulvestrant] results in decreased methylation of DNAJC5 gene (PMID 31601247)
- [bisphenol A co-treated with Fulvestrant] results in increased methylation of DNAL1 gene (PMID 31601247)
- [INS protein co-treated with Dexamethasone co-treated with 1-Methyl-3-isobutylxanthine co-treated with Indomethacin co-treated with bisphenol A] results in increased expression of DNAL4 mRNA (PMID 28628672)
- [bisphenol A co-treated with Fulvestrant] affects the methylation of DNHD1 gene (PMID 31601247)
- [INS protein co-treated with Dexamethasone co-treated with 1-Methyl-3-isobutylxanthine co-treated with Indomethacin co-treated with bisphenol A] results in decreased expression of DNHD1 mRNA (PMID 28628672)
- [Phenolsulfonphthalein deficiency co-treated with bisphenol A deficiency] results in increased expression of DNM1 protein (PMID 31629898)
- bisphenol A results in increased phosphorylation of and affects the localization of DNM1L protein (PMID 31830493)
- [INS protein co-treated with Dexamethasone co-treated with 1-Methyl-3-isobutylxanthine co-treated with Indomethacin co-treated with bisphenol A] results in decreased expression of DNM1L mRNA (PMID 28628672)
- Melatonin inhibits the reaction [bisphenol A results in increased expression of DNM1L protein] (PMID 36549428)
- PPP3CB protein affects the reaction [bisphenol A results in increased phosphorylation of and affects the localization of DNM1L protein] (PMID 31830493)
- Verapamil inhibits the reaction [bisphenol A affects the localization of DNM1L protein] (PMID 31830493)
- [Phenolsulfonphthalein deficiency co-treated with bisphenol A] results in increased expression of DNM2 protein (PMID 31629898)
- [bisphenol A co-treated with Fulvestrant] results in increased methylation of DNM3 gene (PMID 31601247)
- [bisphenol A co-treated with decabromobiphenyl ether] results in decreased expression of DNMT1 mRNA (PMID 28597690)
- bisphenol A promotes the reaction [ESR1 protein binds to DNMT1 promoter] (PMID 32105160)
- DNMT1 protein promotes the reaction [bisphenol A results in decreased abundance of 5-hydroxymethylcytosine] (PMID 32105160)
- DNMT1 protein promotes the reaction [bisphenol A results in decreased expression of TET2 protein] (PMID 32105160)
- DNMT1 protein promotes the reaction [bisphenol A results in increased methylation of TET2 promoter] (PMID 32105160)
- ESR1 protein promotes the reaction [bisphenol A results in increased expression of DNMT1 mRNA] (PMID 32105160)
- ESR1 protein promotes the reaction [bisphenol A results in increased expression of DNMT1 protein] (PMID 32105160)
- Fulvestrant inhibits the reaction [bisphenol A results in decreased expression of DNMT1 mRNA] (PMID 34537452)
- Fulvestrant inhibits the reaction [bisphenol A results in decreased expression of DNMT1 protein] (PMID 34537452)
- Fulvestrant inhibits the reaction [bisphenol A results in increased expression of DNMT1 mRNA] (PMID 31601247)
- [naringenin co-treated with bisphenol A] results in increased expression of DNMT1 mRNA (PMID 36235125)
- [naringenin metabolite co-treated with bisphenol A] results in increased expression of DNMT1 mRNA (PMID 36235125)
- [bisphenol A co-treated with decabromobiphenyl ether] results in decreased expression of DNMT3A mRNA (PMID 28597690)
- [bisphenol A co-treated with Fulvestrant] results in increased methylation of DNMT3A gene (PMID 31601247)
- DNMT3A protein promotes the reaction [bisphenol A results in decreased abundance of 5-hydroxymethylcytosine] (PMID 32105160)
- DNMT3A protein promotes the reaction [bisphenol A results in decreased expression of TET2 protein] (PMID 32105160)
- Fulvestrant inhibits the reaction [bisphenol A results in increased expression of DNMT3A protein] (PMID 34537452)
- bisphenol A promotes the reaction [ESR1 protein binds to DNMT3B promoter] (PMID 32105160)
- ESR1 protein promotes the reaction [bisphenol A results in increased expression of DNMT3B mRNA] (PMID 32105160)
- ESR1 protein promotes the reaction [bisphenol A results in increased expression of DNMT3B protein] (PMID 32105160)
- Fulvestrant inhibits the reaction [bisphenol A results in increased expression of DNMT3B protein] (PMID 34537452)
- [bisphenol A co-treated with Fulvestrant] results in decreased methylation of DOC2GP gene (PMID 31601247)
- [bisphenol A co-treated with Fulvestrant] results in decreased methylation of DOCK1 gene (PMID 31601247)
- [INS protein co-treated with Dexamethasone co-treated with 1-Methyl-3-isobutylxanthine co-treated with Indomethacin co-treated with bisphenol A] results in increased expression of DOCK11 mRNA (PMID 28628672)
- [bisphenol A co-treated with Fulvestrant] results in increased methylation of DOCK9 gene (PMID 31601247)
- [bisphenol A co-treated with Fulvestrant] results in increased methylation of DOK2 gene (PMID 31601247)
- [INS protein co-treated with Dexamethasone co-treated with 1-Methyl-3-isobutylxanthine co-treated with Indomethacin co-treated with bisphenol A] results in decreased expression of DOK5 mRNA (PMID 28628672)
- [bisphenol A co-treated with Fulvestrant] affects the methylation of DOK6 gene (PMID 31601247)
- [bisphenol A co-treated with Fulvestrant] results in decreased methylation of DOP1A gene (PMID 31601247)
- [INS protein co-treated with Dexamethasone co-treated with 1-Methyl-3-isobutylxanthine co-treated with Indomethacin co-treated with bisphenol A] results in decreased expression of DPAGT1 mRNA (PMID 28628672)
- [bisphenol A co-treated with Fulvestrant] results in decreased methylation of DPF1 gene (PMID 31601247)
- [bisphenol A co-treated with Fulvestrant] results in increased methylation of DPF3 gene (PMID 31601247)
- [bisphenol A co-treated with Fulvestrant] results in increased methylation of DPH6-DT gene (PMID 31601247)
- [bisphenol A co-treated with Fulvestrant] results in increased methylation of DPP9 gene (PMID 31601247)
- [bisphenol A co-treated with Fulvestrant] results in decreased methylation of DPPA2 gene (PMID 31601247)
- [bisphenol A co-treated with perfluorooctane sulfonic acid] results in decreased expression of DPPA5 mRNA (PMID 37834465)
- [bisphenol A co-treated with Fulvestrant] results in increased methylation of DPY19L1 gene (PMID 31601247)
- [bisphenol A co-treated with Fulvestrant] results in decreased methylation of DPY19L2 gene (PMID 31601247)
- [bisphenol A co-treated with Fulvestrant] results in decreased methylation of DPYD gene (PMID 31601247)
- [bisphenol A co-treated with Fulvestrant] results in increased methylation of DPYSL4 gene (PMID 31601247)
- [bisphenol A co-treated with Fulvestrant] results in decreased methylation of DRAIC gene (PMID 31601247)
- [INS protein co-treated with Dexamethasone co-treated with 1-Methyl-3-isobutylxanthine co-treated with Indomethacin co-treated with bisphenol A] results in decreased expression of DRAP1 mRNA (PMID 28628672)
- [bisphenol A co-treated with Fulvestrant] results in decreased methylation of DRC1 gene (PMID 31601247)
- [bisphenol A co-treated with Fulvestrant] results in increased methylation of DRC3 gene (PMID 31601247)
- [INS protein co-treated with Dexamethasone co-treated with 1-Methyl-3-isobutylxanthine co-treated with Indomethacin co-treated with bisphenol A] results in increased expression of DRC9 mRNA (PMID 28628672)
- [bisphenol A co-treated with Fulvestrant] results in increased methylation of DRP2 gene (PMID 31601247)
- [bisphenol A co-treated with Fulvestrant] results in decreased methylation of DSCAML1 gene (PMID 31601247)
- [bisphenol A co-treated with Fulvestrant] results in increased methylation of DSCR4 gene (PMID 31601247)
- [bisphenol A co-treated with Fulvestrant] results in decreased methylation of DSEL-AS1 gene (PMID 31601247)
- [Phenolsulfonphthalein deficiency co-treated with bisphenol A deficiency] results in increased expression of DSG2 protein (PMID 31629898)
- [bisphenol A co-treated with Fulvestrant] results in decreased methylation of DST gene (PMID 31601247)
- [INS protein co-treated with Dexamethasone co-treated with 1-Methyl-3-isobutylxanthine co-treated with Indomethacin co-treated with bisphenol A] results in decreased expression of DST mRNA (PMID 28628672)
- [bisphenol A co-treated with Fulvestrant] results in increased methylation of DTD1 gene (PMID 31601247)
- [bisphenol A co-treated with Fulvestrant] results in increased methylation of DTNA gene (PMID 31601247)
- [bisphenol A co-treated with Fulvestrant] results in decreased methylation of DTNB gene (PMID 31601247)
- [bisphenol A co-treated with Fulvestrant] results in increased methylation of DTWD1 gene (PMID 31601247)
- [bisphenol A co-treated with Fulvestrant] results in increased methylation of DTX1 gene (PMID 31601247)
- [bisphenol A co-treated with Fulvestrant] results in increased methylation of DUS2 gene (PMID 31601247)
- [bisphenol A co-treated with Fulvestrant] results in decreased methylation of DUSP22 gene (PMID 31601247)
- [bisphenol A co-treated with Fulvestrant] results in decreased methylation of DUSP29 gene (PMID 31601247)
- [INS protein co-treated with Dexamethasone co-treated with 1-Methyl-3-isobutylxanthine co-treated with Indomethacin co-treated with bisphenol A] results in decreased expression of DUSP5 mRNA (PMID 28628672)
